Reaction catalysed:
- 2 L-glutamate + NADP(+) = L-glutamine + 2-oxoglutarate + NADPH + H(+)
Rhea reactions: 2 L-glutamate + NADP(+) = L-glutamine + 2-oxoglutarate + NADPH + H(+) (RHEA:15501)
Cofactors recorded on its proteins: FMN (11), [4Fe-4S] cluster (6), [3Fe-4S] cluster (5), FAD (5)
Pathways recorded on its proteins:
- Amino-acid biosynthesis; L-glutamate biosynthesis via GLT pathway; L-glutamate from 2-oxoglutarate and L-glutamine (NADP(+) route) (12)
- Energy metabolism; nitrogen metabolism (9)

Swiss-Prot proteins (18 in 13 organisms):
- Archaeoglobus fulgidus (strain ATCC 49558 / DSM 4304 / JCM 9628 / NBRC 100126 / VC-16): gltB (O29309)
- Azospirillum brasilense: gltB (Q05755), gltD (Q05756)
- Bacillus subtilis (strain 168): gltA (P39812), gltB (O34399)
- Cereibacter sphaeroides (Rhodobacter sphaeroides): gltD (O08340)
- Dehalococcoides mccartyi (strain ATCC BAA-2266 / KCTC 15142 / 195) (Dehalococcoides ethenogenes (strain 195)): gltB (Q3Z7F6)
- Escherichia coli (strain K12): gltB (P09831), gltD (P09832)
- Halomonas elongata (strain ATCC 33173 / DSM 2581 / NBRC 15536 / NCIMB 2198 / 1H9): gltB (E1V8I1), gltD (E1V8I0)
- Methanocaldococcus jannaschii (strain ATCC 43067 / DSM 2661 / JAL-1 / JCM 10045 / NBRC 100440) (Methanococcus jannaschii): MJ1351 (Q58746)
- Mycobacterium tuberculosis (strain ATCC 25618 / H37Rv): gltB (P96218), gltD (P9WN19)
- Mycobacterium tuberculosis (strain CDC 1551 / Oshkosh): gltD (P9WN18)
- Thermotoga maritima (strain ATCC 43589 / DSM 3109 / JCM 10099 / NBRC 100826 / MSB8): gltB (Q9WYM8)
- Thermotoga neapolitana (strain ATCC 49049 / DSM 4359 / NBRC 107923 / NS-E): gltB (B9KBQ2)
- Thermotoga sp. (strain RQ2): gltB (B1L993)

This is EC 1.4.1.13, glutamate synthase (NADPH).
Other names: glutamate (reduced nicotinamide adenine dinucleotide phosphate) synthase; glutamate synthetase (NADP); glutamine amide-2-oxoglutarate aminotransferase (oxidoreductase, NADP); glutamine-ketoglutaric aminotransferase; GOGAT; L-glutamate synthase; L-glutamate synthetase; NADPH-dependent glutamate synthase; NADPH-glutamate synthase
Class: Oxidoreductases (EC 1.-.-.-) > Acting on the CH-NH2 group of donors (EC 1.4.-.-) > With NAD(+) or NADP(+) as acceptor (EC 1.4.1.-)
Comments:
- The reaction takes place in the opposite direction.
- The protein is composed of two subunits, alpha and beta.
- The alpha subunit is composed of two domains, one hydrolyzing L-glutamine to NH3 and L-glutamate (cf. EC 3.5.1.2), the other combining the produced NH3 with 2-oxoglutarate to produce a second molecule of L-glutamate (cf. EC 1.4.1.4).
- The beta subunit transfers electrons from the cosubstrate.
- The NH3 is channeled through a 31 A channel in the active protein.
- In the absence of the beta subunit, coupling between the two domains of the alpha subunit is compromised and some ammonium can be produced.
- In the intact alphabeta complex, ammonia production only takes place as part of the overall reaction.
- Formerly EC 2.6.1.53.
